a ganglioside GD1a (d18:1(4E)) + UDP-N-acetyl-alpha-D-galactosamine = a ganglioside GalNAc-GD1a (d18:1(4E)) + UDP + H(+)
Rhea reaction RHEA:77687

Left side:
- a ganglioside GD1a (d18:1(4E)) [α-N-acetylneuraminosyl-(2→3)-β-D-galactosyl-(1→3)-N-acetyl-β-D-galactosaminyl-(1→4)-[α-N-acetylneuraminosyl-(2→3)]-β-D-galactosyl-(1→4)-β-D-glucosyl-(1↔1')-N-acylsphingosine(2−)]: CHEBI:78445; formula C67H111N4O39R, charge -2; SMILES *C(=O)N[C@@H](CO[C@@H]1O[C@H](CO)[C@@H](O[C@@H]2O[C@H](CO)[C@H](O[C@@H]3O[C@H](CO)[C@H](O)[C@H](O[C@@H]4O[C@H](CO)[C@H](O)[C@H](O[C@]5(C(=O)[O-])C[C@H](O)[C@@H](NC(C)=O)[C@H]([C@H](O)[C@H](O)CO)O5)[C@H]4O)[C@H]3NC(C)=O)[C@H](O[C@]3(C(=O)[O-])C[C@H](O)[C@@H](NC(C)=O)[C@H]([C@H](O)[C@H](O)CO)O3)[C@H]2O)[C@H](O)[C@H]1O)[C@H](O)/C=C/CCCCCCCCCCCCC
- UDP-N-acetyl-alpha-D-galactosamine [UDP-N-acetyl-α-D-galactosamine(2−)]: CHEBI:67138; formula C17H25N3O17P2, charge -2; SMILES CC(=O)N[C@H]1[C@@H](OP(=O)([O-])OP(=O)([O-])OC[C@H]2O[C@@H](n3ccc(=O)[nH]c3=O)[C@H](O)[C@@H]2O)O[C@H](CO)[C@H](O)[C@@H]1O
Right side:
- a ganglioside GalNAc-GD1a (d18:1(4E)) [N-acetyl-β-D-galactosaminyl-(1→4)-[N-acetyl-α-neuraminosyl-(2→3)]-β-D-galactosyl-(1→3)-N-acetyl-β-D-galactosaminyl-(1→4)-[N-acetyl-α-neuraminosyl-(2→3)]-β-D-galactosyl-(1→4)-β-D-glucosyl-(1↔1')-ceramide(d18:1(4E))(2−)]: CHEBI:141798; formula C75H124N5O44R, charge -2; SMILES *C(=O)N[C@@H](CO[C@@H]1O[C@H](CO)[C@@H](O[C@@H]2O[C@H](CO)[C@H](O[C@@H]3O[C@H](CO)[C@H](O)[C@H](O[C@@H]4O[C@H](CO)[C@H](O[C@@H]5O[C@H](CO)[C@H](O)[C@H](O)[C@H]5NC(C)=O)[C@H](O[C@]5(C(=O)[O-])C[C@H](O)[C@@H](NC(C)=O)[C@H]([C@H](O)[C@H](O)CO)O5)[C@H]4O)[C@H]3NC(C)=O)[C@H](O[C@]3(C(=O)[O-])C[C@H](O)[C@@H](NC(C)=O)[C@H]([C@H](O)[C@H](O)CO)O3)[C@H]2O)[C@H](O)[C@H]1O)[C@H](O)/C=C/CCCCCCCCCCCCC
- UDP [UDP(3−)]: CHEBI:58223; formula C9H11N2O12P2, charge -3; SMILES O=c1ccn([C@@H]2O[C@H](COP(=O)([O-])OP(=O)([O-])[O-])[C@@H](O)[C@H]2O)c(=O)[nH]1
- H(+) [hydron]: CHEBI:15378; formula H, charge 1; SMILES [H+]
Reaction SMILES (left to right): *C(=O)N[C@@H](CO[C@@H]1O[C@H](CO)[C@@H](O[C@@H]2O[C@H](CO)[C@H](O[C@@H]3O[C@H](CO)[C@H](O)[C@H](O[C@@H]4O[C@H](CO)[C@H](O)[C@H](O[C@]5(C(=O)[O-])C[C@H](O)[C@@H](NC(C)=O)[C@]([H])([C@H](O)[C@H](O)CO)O5)[C@H]4O)[C@H]3NC(C)=O)[C@H](O[C@]3(C(=O)[O-])C[C@H](O)[C@@H](NC(C)=O)[C@]([H])([C@H](O)[C@H](O)CO)O3)[C@H]2O)[C@H](O)[C@H]1O)[C@H](O)/C=C/CCCCCCCCCCCCC.CC(=O)N[C@H]1[C@@H](OP(=O)([O-])OP(=O)([O-])OC[C@H]2O[C@@H](N3C=CC(=O)NC3=O)[C@H](O)[C@@H]2O)O[C@H](CO)[C@H](O)[C@@H]1O>>*C(=O)N[C@@H](CO[C@@H]1O[C@H](CO)[C@@H](O[C@@H]2O[C@H](CO)[C@H](O[C@@H]3O[C@H](CO)[C@H](O)[C@H](O[C@@H]4O[C@H](CO)[C@H](O[C@@H]5O[C@H](CO)[C@H](O)[C@H](O)[C@H]5NC(C)=O)[C@H](O[C@]5(C(=O)[O-])C[C@H](O)[C@@H](NC(C)=O)[C@]([H])([C@H](O)[C@H](O)CO)O5)[C@H]4O)[C@H]3NC(C)=O)[C@H](O[C@]3(C(=O)[O-])C[C@H](O)[C@@H](NC(C)=O)[C@]([H])([C@H](O)[C@H](O)CO)O3)[C@H]2O)[C@H](O)[C@H]1O)[C@H](O)/C=C/CCCCCCCCCCCCC.O=C1C=CN([C@@H]2O[C@H](COP(=O)([O-])OP(=O)([O-])[O-])[C@@H](O)[C@H]2O)C(=O)N1.[H+]
Status: approved, chemically balanced.
Specific form of: a ganglioside GD1a + UDP-N-acetyl-alpha-D-galactosamine = a ganglioside GalNAc-GD1a + UDP + H(+) (RHEA:43276)

Literature: PMID:7980468
